Predicted human protein complexes, hu.MAP 2.0, confidence level 1 of 5 (1 is the highest)

Complex 03417: CCNT1, CDK9
Complex 03437: ELMO1, DOCK1
Complex 03440: PRPF19, PLRG1, BCAS2, CDC5L
Complex 03442: POTEB2, POTED
Complex 03444: SUPT16H, SSRP1
Complex 03467: SMC1A, SMC3
Complex 03578: SUZ12, EZH2
Complex 03610: PIH1D1, RPAP3
Complex 03616: MRPS18B, MRPS35, MRPS23, MRPS31, MRPS22, MRPS9, PTCD3, MRPS7, MRPS2
Complex 03669: GTF2IRD2B, GTF2IRD2
Complex 03675: NSMCE1, SMC6
Complex 03725: CEP170, CEP170P1
Complex 03770: RALGAPA2, GFOD1
Complex 03776: CRTAP, P3H1
Complex 03795: HSP90B1, HSPA5
Complex 03804: EIF2B3, EIF2B4, EIF2B5, EIF2B2
Complex 03805: PSMA7, PSMB6, PSMB2, PSMA3, PSMA6, PSMA5, PSMA4, PSMA2, PSMB1, PSMA1, PSMB5, PSMB4, PSMB7, PSMA8
Complex 03809: C1QTNF9B, C1QTNF9
Complex 03825: KIF2A, TSNAX, TSN
Complex 03841: NCOR2, GPS2
Complex 03928: PIGS, PIGT
Complex 03971: QARS1, RARS1, QARS
Complex 03985: ARRB1, SAG
Complex 04004: GALNT4, POC1B
Complex 04033: RUVBL1, RUVBL2
Complex 04054: NELFE, NELFB
Complex 04056: CYP2A13, CYP2A7
Complex 04059: PCBP1, FRK
Complex 04117: UBE4B, UBL7
Complex 04207: ACTR1B, ACTR10, ACTR1A, DCTN6, DCTN4, DCTN1, DCTN3, DCTN2, DCTN5
Complex 04331: SMAD3, SMAD2
Complex 04367: HSP90AB1, HSP90AA1
Complex 04370: RFPL1, RFPL2, RFPL3
Complex 04381: COPG1, COPA
Complex 04440: MRPL46, MRPL40
Complex 04471: RAB22A, RAB31
Complex 04496: PCDHB13, PCDHB11
Complex 04501: MAGEB16, MAGEA4
Complex 04502: NOP58, NOP56, FBL
Complex 04531: UBL4A, BAG6, GET4